CRP: innate immunity interactions
Curated in InnateDB. Organism: Homo sapiens.

CEBPB interacts with CRP (physical association). electrophoretic mobility supershift assay, epithelial cell, liver cancer cell, PMID 11160296; unspecified method, PMID 7680115; electrophoretic mobility supershift assay, epithelial cell, hepatoma cell, PMID 17513780
CEBPB interacts with CRP (physical association; CRP dna). electrophoretic mobility supershift assay, epithelial cell, liver cancer cell, PMID 11160296; unspecified method, PMID 7680115; electrophoretic mobility supershift assay, epithelial cell, hepatoma cell, PMID 17513780
CEBPB physically interacts with CRP (physical interaction; CRP dna). electrophoretic mobility supershift assay, PMID 17335903
CEBPZ interacts with CRP (physical association; CRP dna). electrophoretic mobility supershift assay, epithelial cell, hepatoma cell, PMID 17513780
CRP interacts with CEBPD (physical association). electrophoretic mobility supershift assay, epithelial cell, liver cancer cell, PMID 11160296
CRP interacts with CFH (physical association). solid phase assay, PMID 19084272; surface plasmon resonance, PMID 19850925
CRP interacts with CFHR4 (physical association). solid phase assay, PMID 19084272; surface plasmon resonance, PMID 19084272
CTNNB1 physically interacts with CRP (physical interaction; CRP dna). chromatin immunoprecipitation assays, kidney cell line, PMID 17704137
FCAR physically interacts with CRP (physical interaction). surface plasmon resonance, PMID 21383176
FCN2 interacts with CRP (physical association). coimmunoprecipitation, serum, PMID 19180241; solid phase assay, PMID 19180241
IL6 interacts with CRP (physical association). anti bait coimmunoprecipitation, PMID 14656210
NFKB1 interacts with CRP (physical association). electrophoretic mobility supershift assay, PMID 11160296
NFKB1 physically interacts with CRP (physical interaction; CRP dna). chromatin immunoprecipitation assays, kidney cell line, PMID 17704137; electrophoretic mobility supershift assay, PMID 17335903
NFKB2 interacts with CRP (physical association). electrophoretic mobility supershift assay, PMID 11160296
RBPJ interacts with CRP (physical association; CRP dna). electrophoretic mobility supershift assay, epithelial cell, hepatoma cell, PMID 17513780